camalexin biosynthesis

Organism: Arabidopsis thaliana
Source: AraCyc PMN 17

Identifier: CAMALEXIN-SYN
Pathway class: Indole Phytoalexin Biosynthesis
References: PMID 15148388, 9046593, 16766671, 17073786, 21712415, 21239642, 19567706

Summary:
Supporting evidence for this pathway in Arabidopsis thaliana col: Enzyme(s) that catalyzes one or more of the key reactions in this pathway were predicted in Arabidopsis thaliana col. Summary from MetaCyc: Camalexin is the main phytoalexin in Arabidopsis thaliana. It is involved in plant defense and has cancer-preventive properties. The accumulation of camalexin is induced by an attack by a variety of microorganisms including bacteria, fungi and oomycetes. Camalexin was previously proposed to be derived from indole-3-carboxaldehyde, independent of tryptophan. However, genetic evidence showed that camalexin is derived from tryptophan via (E)-(indol-3-yl)acetaldehyde oxime, a branch point metabolite that also leads to the biosynthesis of the secondary metabolites glucosinolates (glucosinolate biosynthesis from tryptophan). Double-mutants of CYP79B2 and CYP79B3 were devoid of camalexin [PMID 15148388]. Indole-3-acetaldoxime is consequently converted to indole-3-acetonitrile (IAN) by CYP71A13 and CYP71A12 [PMID 17573535, 25953104]. Early in vivo feeding experiments suggested that the thiazole ring of camalexin is derived from cysteine [PMID 9046593]. However, it was later shown that the source of sulfur is glutathione [PMID 21712415]. Following the formation of the conjugate by AT1G02930 [PMID 21239642], the γ-glutamyl residue of glutathione is removed by the cytosolic peptidases AT4G30530 and AT4G30550.1. The glycine residue is assumed to be removed by an as-yet uncharacterized carboxypeptidase [PMID 21712415]. The last steps of camalexin biosynthesis are catalyzed by CYP71B15, a multifunctional enzyme that forms (R)-dihydrocamalexate (DHCA) [PMID 19567706] and converts it to camalexin. CYP71B15 is the only known cytochrome P450 in plants that catalyzes both decarboxylation and introduction of a C-C double bond [PMID 16766671]. During the conversion of one molecule 2-(cystein-S-yl)-2-(1H-indol-3-yl)-acetonitrile to DHCA, one molecule of cyanide is released. In planta accumulation of cyanide may shut down the CYP P450 catalyzed camalexin biosynthesis process and thus cyanide is possibly detoxified via the cyanide detoxification pathway (cyanide detoxification I). The biosynthetic pathway is induced coordinately, and induction is trictly localized to the site of pathogen infection [PMID 17073786].

Reaction steps:
1. L-tryptophan + dioxygen + a reduced [NADPH-hemoprotein reductase] => N2-hydroxy-L-tryptophan + an oxidized [NADPH-hemoprotein reductase] + H2O + H+ (RXN-12061)
   enzyme: L-tryptophan N-monooxygenase, encoded by CYP79B2 (AT4G39950.1)
2. N2-hydroxy-L-tryptophan + dioxygen + a reduced [NADPH-hemoprotein reductase] => N2,N2-dihydroxy-L-tryptophan + an oxidized [NADPH-hemoprotein reductase] + H2O (RXN-12062)
   enzyme: N-hydroxy-L-tryptophan monooxygenase, encoded by CYP79B2 (AT4G39950.1)
3. H+ + N2,N2-dihydroxy-L-tryptophan => (E)-(indol-3-yl)acetaldehyde oxime + CO2 + H2O (RXN-12063; spontaneous)
   enzyme: N,N-dihydroxy-L-tryptophan decarboxylase, encoded by CYP79B2 (AT4G39950.1)
4. (E)-(indol-3-yl)acetaldehyde oxime <=> (Z)-indol-3-ylacetaldoxime (RXN-19840)
   no enzyme is linked to this step in the database
5. (Z)-indol-3-ylacetaldoxime => (indol-3-yl)acetonitrile + H2O (RXN-19841)
   no enzyme is linked to this step in the database
6. (indol-3-yl)acetonitrile + dioxygen + a reduced [NADPH-hemoprotein reductase] => 2-hydroxy-2-(1H-indol-3-yl)acetonitrile + H2O + an oxidized [NADPH-hemoprotein reductase] (RXN-19839)
   no enzyme is linked to this step in the database
7. 2-hydroxy-2-(1H-indol-3-yl)acetonitrile => dehydro(indole-3-yl)acetonitrile + H2O (RXN-19837)
   no enzyme is linked to this step in the database
8. dehydro(indole-3-yl)acetonitrile + glutathione => (glutathion-S-yl)(1H-indol-3-yl)acetonitrile (EC 2.5.1.18; RXN-11663)
   no enzyme is linked to this step in the database
9. (glutathion-S-yl)(1H-indol-3-yl)acetonitrile + H2O => (L-cysteinylglycin-S-yl)(1H-indol-3-yl)acetonitrile + L-glutamate (EC 3.4.19.16; RXN-11664)
   enzyme: glucosinolate gamma-glutamyl hydrolase, encoded by AT2G23970, AT2G23960, AT4G30550, AT4G30540
   enzyme: Gamma-glutamyl peptidase 1, encoded by AT4G30530; evidence: PMID 19483696. Note: The Arabidopsis gamma-glutamyl peptidase GGP1 (At4G30530) was expressed in E. coli. The recombinant protein was purified. In vitro assay proved enzyme activity with the glutathione-conjugate substrate. In planta, GGP1 is highly co-expressed with the other glucosinolate biosynthetic genes CYP83B1 and SUR1.
10. (L-cysteinylglycin-S-yl)(1H-indol-3-yl)acetonitrile + H2O => 2-(cystein-S-yl)-2-(1H-indol-3-yl)-acetonitrile + glycine (EC 3.4.13.23; RXN-11665)
   no enzyme is linked to this step in the database
11. 2-(cystein-S-yl)-2-(1H-indol-3-yl)-acetonitrile + dioxygen + a reduced [NADPH-hemoprotein reductase] => (R)-dihydrocamalexate + hydrogen cyanide + H2O + an oxidized [NADPH-hemoprotein reductase] + H+ (RXN-11666)
   enzyme: dihydrocamalexate synthase, encoded by CYP71B15 (AT3G26830); evidence: PMID 19567706, 16766671. Note: CYP71B15 catalyzes the final step in camalexin biosynthesis. Its expression is induced locally upon infection by camalexin-inducing pathogens. CYP71B15 is a novel plant enzyme in that it is the only known cytochrome P450 in plants results in simultaneous decarboxylation and introduction of a C-C double bond.
12. (R)-dihydrocamalexate + a reduced [NADPH-hemoprotein reductase] + dioxygen + H+ => camalexin + CO2 + H2O + an oxidized [NADPH-hemoprotein reductase] (RXN-8275)
   enzyme: dihydrocamalexic acid decarboxylase, encoded by CYP71B15 (AT3G26830); evidence: PMID 19567706, 16766671. Note: CYP71B15 catalyzes the final step in camalexin biosynthesis. Its expression is induced locally upon infection by camalexin-inducing pathogens. CYP71B15 is a novel plant enzyme in that it is the only known cytochrome P450 in plants results in simultaneous decarboxylation and introduction of a C-C double bond.

Genes (46): CYP79B2, AT2G23970, AT2G23960, GGP1, GGP3, AT4G30540, PAD3, CYP71A13, CYP71A20, CYP71A19, CYP71A27, CYP71A28, CYP71A26, CYP71A15, CYP71A21, CYP71A16, CYP71A12, CYP71A25, CYP71A18, CYP71A22, CYP71A14, CYP71A24, CYP71A23, GGT4, CYP71B4, CYP71B28, CYP71B30P, CYP71B2, CYP71B29, CYP71B25, CYP71B5, CYP71B23, CYP71B3, CYP71B22, CYP71B21, CYP71B24, CYP71B8, CYP71B7, CYP71B20, CYP71B38, CYP71B19, CYP71B16, CYP71B31, CYP71B17, CYP79B3, AT1G58265
